# dme-miR-303-5p

Organism: Drosophila melanogaster
Source: miRTarBase
Content: experimentally tested microRNA to target interactions; genes are those of the organism named

Tested and not found to be a functional target (1):
- Fit1 (Fermitin 1): Luciferase reporter assay; PMID 15738385
